Organism: Homo sapiens

Receptors in cell-cell communication lists:
1. GALR2 (Galanin receptor type 2): listed by CellTalkDB, ConnectomeDB2025, Guide to Pharmacology (via LIANA), ICELLNET v2, LIANA consensus, NicheNet v2, connectomeDB2020; Hormone; secreted ligand; PMID 30305242, 24517231, 31730796
2. GALR3 (Galanin receptor type 3): listed by ConnectomeDB2025, Guide to Pharmacology (via LIANA), ICELLNET v2, LIANA consensus, NicheNet v2, connectomeDB2020; Hormone; secreted ligand; PMID 30305242, 24517231
3. GALR2 (made or released through GALR2+GPR151): listed by CellPhoneDB v5; Signaling by Spexin precursor; ligand-receptor
4. GALR2+GPR151: listed by OmniPath ligrecextra
5. GALR3 (made or released through GALR3+GPR151): listed by CellPhoneDB v5; Signaling by Spexin precursor; ligand-receptor
6. GALR3+GPR151: listed by OmniPath ligrecextra

Ligand: SPX
Protein name: Spexin